Text mining of the figure suggests these Homo sapiens genes: NXF1, RAN, SON

Caption: Overview of nuclear transport pathways for macromolecules. These pathways are all based on a thermal ratchet mechanism in which energy is used to rectify Brownian motion by mediating the assembly of cargo:carrier complexes in the donor compartment and their disassembly in the acceptor compartment. Proteins and small RNAs are transported using karyopherin-based carriers to mediate movement through nuclear pores. In nuclear protein import (A) karyopherins (Kap; yellow) such as importin-β bind their cargoes (green) in the cytoplasm (often employing an adapter such as importin-α), and then, when the cargo:carrier complex reaches the nucleus, RanGTP (red) binding to the karyopherin dissociates the cargo, after which the karyopherin:RanGTP complex returns to the cytoplasm where the RanGTPase is activated by RanGAP, generating RanGDP that dissociates from the karyopherin, freeing it for a further import cycle. The RanGDP is then recycled to the nucleus where RanGEF (RCC1, Prp20) recharges it with GTP. The export of proteins and small RNAs (B) is mediated by an analogous pathway, except that here the cargo binds to the karyopherin (such as Crm1) complexed with RanGTP in the nucleus and is released in the cytoplasm following GTP hydrolysis. The export of mRNAs (C) employs a different pathway that uses the Mex67:Mtr2 (NXF1:NXT1) complex () as a carrier to which binding in the nucleus and release in the cytoplasm are mediated by DEAD-box helicases (Sub2 and Dbp5, respectively) that hydrolyze ATP to remodel the mRNP. An additional feature of mRNA export is that it is necessary for the nuclear steps of the gene expression pathway to have been completed so that only fully matured transcripts are exported for translation in the cytoplasm. The machinery involved in these steps is summarized in .
Paper: Polyadenylation and nuclear export of mRNAs. Murray Stewart. J Biol Chem. 2019 Mar 1;294(9):2977-2987. PMC6398137, F1
Pathway figure: Overview of nuclear transport pathways for macromolecules
